Working model of the distinct roles of TRIM31 in the replication of IAV and other RNA viruses
The viral proteins of influenza A virus competitively bind to TRIM31 with MAVS to fine-tune the antiviral innate immunity. Jiaxin Huang, et al. J Virol. 2025 Dec;99(12). PMC12724384, F9

Working model of the distinct roles of TRIM31 in the replication of IAV and other RNA viruses. In cells infected with RNA viruses, such as SeV and VSV, TRIM31 promotes the MAVS-mediated IFN-I response and inhibits viral replication. Conversely, in IAV-infected cells, the PB1, PA, and HA proteins of IAV exploit TRIM31 to promote their stability and competitively bind to TRIM31 with MAVS, and thus counteract TRIM31’s antiviral effect on the IFN-I response. Blue arrows indicate MAVS-mediated type I IFN signaling pathway; green arrows indicate the process of TRIM31-mediated stabilization and activation of MAVS and viral proteins; and the dashed lines indicate the low-level interaction
